MNXR148626: oligosaccharide-diphosphodolichol phosphodolichohydrolase

Reaction: dolichyl phosphate (MNXM1107957) + an oligosaccharide-(1->4)-N-acetyl-beta-D-glucosamine-(1->4)-N-acetyl-alpha-D-glucosamine 1-phosphate (MNXM730680) = dolichyl diphosphooligosaccharide (MNXM738533) + H2O (WATER)
Not balanced or not checked.
EC numbers: 3.6.1.44 (oligosaccharide-diphosphodolichol diphosphatase)

The same reaction in each source database:
- KEGG R04272 (oligosaccharide-diphosphodolichol phosphodolichohydrolase): Dolichyl diphosphooligosaccharide + H2O <=> Oligosaccharide phosphate + Dolichyl phosphate
